Pathway: coenzyme A biosynthesis
Organism: Exiguobacterium sp. (strain ATCC BAA-1283 / AT1b)

Class: Cofactor biosynthesis

Sub-pathway: CoA from (R)-pantothenate
Step 1 of 5: Type III pantothenate kinase, gene coaX (EAT1b_1675), UniProt C4KZT8, EC 2.7.1.33
  (R)-pantothenate + ATP = (R)-4'-phosphopantothenate + ADP + H(+) [RHEA:16373]
  Cofactors: NH4(+), K(+)
  Location: Cytoplasm
  Evidence for the pathway: by sequence model
Step 4 of 5: Phosphopantetheine adenylyltransferase, gene coaD (EAT1b_2823), UniProt C4L5T1, EC 2.7.7.3
  (R)-4'-phosphopantetheine + ATP + H(+) = 3'-dephospho-CoA + diphosphate [RHEA:19801]
  Cofactors: Mg(2+)
  Location: Cytoplasm
  Function: Reversibly transfers an adenylyl group from ATP to 4'-phosphopantetheine, yielding dephospho-CoA (dPCoA) and pyrophosphate.
  Evidence for the pathway: by sequence model
